NFE2L1: pathway-derived functional interactions
Reactome functional interaction network. Organism: Homo sapiens.

- NFE2L1 is acted on by [expression control] NFYA, NFYB, PBX3, SP1, SP2.